Oligomycin biosynthetic gene cluster (DoBISCUIT)

Organism: Streptomyces avermitilis; strain ATCC 31267 (=NBRC 14893)

Genes, in cluster order
- mcmA (Oligo_00010, AB070940 1134-1, -): hypothetical protein. 5.4 hypothetical protein
- pptA (Oligo_00020, AB070940 1886-1131, -): putative phosphopantetheinyl transferase. 1.4 Other
  PMID 11572948: Genome sequence of an industrial microorganism Streptomyces avermitilis: deducing the ability of producing secondary metabolites. (Proc Natl Acad Sci U S A. , 2001) Curator's comment: S. avermitilisのゲノムの99%をカバーしたシークエンス解析の報告。 そこで見つかった二次代謝に関するclusterについて述べている。 このORFについての記載は特にされていない。 figにそれらしきORFはあるがコメントなし。 Related Reference ACC Q6T709 PmId PMID 14695521: Identification of a phosphopantetheinyl transferase for erythromycin biosynthesis in Saccharopolyspora erythraea. (Chembiochem. , 2004) Curator's comment: 5th, id52%, 3e-50 Saccharopolyspora erythraea_pptII Sfp-type phosphopantetheinyl transferase 3つのPPTase genes ACPS-type PPTase (S. erythraea ACPS) Sfp-type PPTases (SePptI, SePptII)あるが、 erythromycin PKSのacyl carrier protein-thioesterase didomainに対してPPTase活性あったのはSePptIIのみ(in vitro)。 ACC Q9F0Q6 PmId PMID 11451672: Cloning and characterization of a phosphopantetheinyl transferase from Streptomyces verticillus ATCC15003, the producer of the hybrid peptide-polyketide antitumor drug bleomycin. (Chem Biol. , 2001) Curator's comment: 65th, id53%, 1e-36 Streptomyces verticillus_pptA Phosphopantetheinyl transferase PptA E. coli発現、精製後PPTase活性あり(基質: S. verticillus, 他Streptomycesのacyl carrier proteins(ACP)(type I,II), peptidyl carrier proteins(PCP))。 特異性は、基質BlmI PCP(Q9XC48) > TcmM ACP 遺伝子はpolyketides, nonribosomal peptides合成gene clusterには含まれていない(cluster内に別PPTase gene含まない)。 PPTase subfamily(ACPS-type or Sfp-type)は、Sfp-type。
- simX4 homolog (Oligo_00030, AB070940 2875-1910, -): putative hydrolase. 5.1 general function
  PMID 11572948: Genome sequence of an industrial microorganism Streptomyces avermitilis: deducing the ability of producing secondary metabolites. (Proc Natl Acad Sci U S A. , 2001) Curator's comment: S. avermitilisのゲノムの99%をカバーしたシークエンス解析の報告。 そこで見つかった二次代謝に関するclusterについて述べている。 このORFについての記載は特にされていない。 figにそれらしきORFはあるがコメントなし。 Family/Domain FD IPR004843 Curator's comment: [IPR004843] Metallophosphoesterase (Domain) function; hydrolase activity
- olmC (Oligo_00040, AB070940 3213-3971, +): putative type II thioesterase. type II thioesterase; 1.4 Other
  PMID 11572948: Genome sequence of an industrial microorganism Streptomyces avermitilis: deducing the ability of producing secondary metabolites. (Proc Natl Acad Sci U S A. , 2001) Curator's comment: S. avermitilisのゲノムの99%をカバーしたシークエンス解析の報告。 そこで見つかった二次代謝に関するclusterについて述べている。 このORFについての記載は特にされていない。 figにそれらしきORFはあるがコメントなし。 Related Reference ACC Q7BUF9 NITE Rifam_00540 PmId PMID 19103602: Structure and functional analysis of RifR, the type II thioesterase from the rifamycin biosynthetic pathway. (J Biol Chem. , 2009) Curator's comment: 26th, 56%, 6e-71 Amycolatopsis mediterranei_rifR [Rifam_00540]type II thioesterase RifRは、acyl-CoAsよりacyl carrier domainのphosphopantetheinyl armからのacyl unitsをhydrolysisをする(Steady-state kinetics)。 helical lidの運動が、RifR active siteへの基質のアクセスを調節する(立体構造解析)。 RifRはCoA基質よりACP基質への反応を好む。これはtype II thioesteraseがcarrier domainsから異常unitsを除くようなhousekeeping functionsをすると考えられていることに一致する。
- olmRI (Oligo_00050, AB070940 4643-7438, +): putative LuxR family transcriptional regulator. 4.1 transcriptional regulator
  PMID 11572948: Genome sequence of an industrial microorganism Streptomyces avermitilis: deducing the ability of producing secondary metabolites. (Proc Natl Acad Sci U S A. , 2001) Curator's comment: S. avermitilisのゲノムの99%をカバーしたシークエンス解析の報告。 そこで見つかった二次代謝に関するclusterについて述べている。 このORFについての記載は特にされていない。 figにそれらしきORFはあるがコメントなし。 Related Reference ACC Q9S0N8 NITE Aver_00010 PmId PMID 10449723: Organization of the biosynthetic gene cluster for the polyketide anthelmintic macrolide avermectin in Streptomyces avermitilis. (Proc Natl Acad Sci U S A. , 1999) PMID 19148632: Characterization of a regulatory gene, aveR, for the biosynthesis of avermectin in Streptomyces avermitilis. (Appl Microbiol Biotechnol. , 2009) PMID 20012992: The pathway-specific regulator AveR from Streptomyces avermitilis positively regulates avermectin production while it negatively affects oligomycin biosynthesis. (Mol Genet Genomics. , 2010) Curator's comment: 8th, id38%, 1e-122 Streptomyces avermitilis_aveR LuxR-family transcriptional regulator avermectinにはpositiveに、oligomycinにはnegativeに作用するregulator. -- [PMID:10449723](1999) avermectin生合成gene clusterの報告。 AveR: positive regulator aveR mutantsの表現型、DNA segmentsを導入することによるその相補特性、helix-turn-helix motifを持つタンパクへの配列類似から、AveRがpotential regulatory functionを持つことが示される。 --- [PMID: 19148632](2009)abstract aveR 不活化mutantは、avermectin中間体をいかなるavermectin派生体にも変換できない。よってAveRは、avermectinの生合成遺伝子と修飾遺伝子の両方の発現を調節するpositive regulatorであることが示唆された。 また、多量のaveRはavermectinの完全な損失をもたらすことから、aveRには最高許
- olmRII (Oligo_00060, AB070940 7658-10486, +): putative LuxR family transcriptional regulator. 4.1 transcriptional regulator
  PMID 11572948: Genome sequence of an industrial microorganism Streptomyces avermitilis: deducing the ability of producing secondary metabolites. (Proc Natl Acad Sci U S A. , 2001) Curator's comment: S. avermitilisのゲノムの99%をカバーしたシークエンス解析の報告。 そこで見つかった二次代謝に関するclusterについて述べている。 このORFについての記載は特にされていない。 figにそれらしきORFはあるがコメントなし。 Related Reference ACC Q9ZGI0 NITE Pikro_00180 PmId PMID 11344155: Characterization and analysis of the PikD regulatory factor in the pikromycin biosynthetic pathway of Streptomyces venezuelae. (J Bacteriol. , 2001) PMID 18245260: Enhanced heterologous production of desosaminyl macrolides and their hydroxylated derivatives by overexpression of the pikD regulatory gene in Streptomyces venezuelae. (Appl Environ Microbiol. , 2008) PMID 26608164: Interspecies Complementation of the LuxR Family Pathway-Specific Regulator Involved in Macrolide Biosynthesis. (J Microbiol Biotechnol. , 2016) Curator's comment: BLAST id38% Streptomyces venezuelae_pikD [Pikro_00180]transcriptional regulator --- [PMID: 11344155](2001) pikDは抗生物質産生に必須。pikD deletionによる抗生物質非産生は、plasmidによる相補で回復する。 PikDによって行使される調節のレベルを、pathway中間体の変換と、xylE reporter systemを使ったpromoter probingで見ている。 PikDが媒介する転写調節は、pikRII, pikAI, and desI の発現を調節するpromotersで起こるが、pikRI or pikCを調節するpromotersでは起こらない。 --- [PMID: 18245260](2008) S.venezuelae ATCC 15439のPKS genes deletion mutantにtylosin PKS genesを導入した株と、さらにpikDの追加コピーを入れた株での産物解析。 pikD追加があるとdesosaminyl tylactone産生が増えるので、PikDはdesosamine生合成gene clusterの発現をupregulateすると示唆される。また
- Oligo_00070 (AB070940 10933-11271, +): cytochrome P450 family protein. 5.2 function unknown
  PMID 11572948: Genome sequence of an industrial microorganism Streptomyces avermitilis: deducing the ability of producing secondary metabolites. (Proc Natl Acad Sci U S A. , 2001) Curator's comment: S. avermitilisのゲノムの99%をカバーしたシークエンス解析の報告。 そこで見つかった二次代謝に関するclusterについて述べている。 このORFについての記載は特にされていない。 figにそれらしきORFはあるがコメントなし。 Related Reference ACC Q59831 PmId PMID 7557483: Cloning, characterization and expression of the gene encoding cytochrome P-450sca-2 from Streptomyces carbophilus involved in production of pravastatin, a specific HMG-CoA reductase inhibitor. (Gene. , 1995) Curator's comment: 18th, 55%, 9e-26, C末部分hit Streptomyces carbophilus_CYP105A3 Cytochrome P450(Cytochrome P450 sca-2) Pravastatin(高コレステロール血症薬)は、ML-236B-NaをStreptomyces carbophilusのcytochrome P-450sca (CytP-450sca) monooxygenase systemによって水酸化することによってつくられる(青カビ(Penicillium citrinum)を用いてML-236Bメバスタチンを生産し、これをStreptomyces carbophilusにより水酸化する二段階発酵法)。P-450sca (CytP-450sca) monooxygenase systemの遺伝子をクローニング、性質を調べている。 Family/Domain FD IPR001128 Curator's comment: [IPR001128] Cytochrome P450 (Family)
- olmA1 (Oligo_00080, AB070940 11458-29898, +): polyketide synthase. 1.1 PKS
  modules and substrates: 0 malonyl-CoA; 1 malonyl-CoA; 2 methylmalonyl-CoA; 3 malonyl-CoA
  domain order (lower case is inactive): KSQ - AT - ACP - KS - AT - KR - ACP - KS - AT - KR - ACP - KS - AT - DH - ER - KR - ACP
  PMID 11572948: Genome sequence of an industrial microorganism Streptomyces avermitilis: deducing the ability of producing secondary metabolites. (Proc Natl Acad Sci U S A. , 2001) Curator's comment: S. avermitilisのゲノムの99%をカバーしたシークエンス解析の報告。 そこで見つかった二次代謝に関するclusterについて述べている。
- olmA2 (Oligo_00090, AB070940 29924-44446, +): polyketide synthase. 1.1 PKS
  note: modular polyketide synthase
  modules and substrates: 4 methylmalonyl-CoA; not conserved YASHS; 5 methylmalonyl-CoA; 6 malonyl-CoA
  domain order (lower case is inactive): KS - AT - KR - ACP - KS - AT - KR - ACP - KS - AT - DH - KR - ACP
  PMID 11572948: Genome sequence of an industrial microorganism Streptomyces avermitilis: deducing the ability of producing secondary metabolites. (Proc Natl Acad Sci U S A. , 2001) Curator's comment: S. avermitilisのゲノムの99%をカバーしたシークエンス解析の報告。 そこで見つかった二次代謝に関するclusterについて述べている。
- olmA3 (Oligo_00100, AB070940 44452-56271, +): polyketide synthase. 1.1 PKS
  modules and substrates: 7 ethylmalonyl-CoA; 8 malonyl-CoA
  domain order (lower case is inactive): KS - AT - DH - ER - KR - ACP - KS - AT - DH - KR - ACP
  PMID 11572948: Genome sequence of an industrial microorganism Streptomyces avermitilis: deducing the ability of producing secondary metabolites. (Proc Natl Acad Sci U S A. , 2001) Curator's comment: S. avermitilisのゲノムの99%をカバーしたシークエンス解析の報告。 そこで見つかった二次代謝に関するclusterについて述べている。
- olmA6 (Oligo_00110, AB070940 56417-70474, +): polyketide synthase. 1.1 PKS
  modules and substrates: 12 methylmalonyl-CoA; 13 methylmalonyl-CoA; 14 methylmalonyl-CoA
  domain order (lower case is inactive): KS - AT - kr - ACP - KS - AT - KR - ACP - KS - AT - kr - ACP
  PMID 11572948: Genome sequence of an industrial microorganism Streptomyces avermitilis: deducing the ability of producing secondary metabolites. (Proc Natl Acad Sci U S A. , 2001) Curator's comment: S. avermitilisのゲノムの99%をカバーしたシークエンス解析の報告。 そこで見つかった二次代謝に関するclusterについて述べている。
- olmA7 (Oligo_00120, AB070940 70533-81374, +): polyketide synthase. 1.1 PKS
  modules and substrates: 15 methylmalonyl-CoA; 16 malonyl-CoA
  domain order (lower case is inactive): KS - AT - KR - ACP - KS - AT - DH - KR - ACP - TE
  PMID 11572948: Genome sequence of an industrial microorganism Streptomyces avermitilis: deducing the ability of producing secondary metabolites. (Proc Natl Acad Sci U S A. , 2001) Curator's comment: S. avermitilisのゲノムの99%をカバーしたシークエンス解析の報告。 そこで見つかった二次代謝に関するclusterについて述べている。
- olmB (Oligo_00130, AB070940 83059-81845, -): cytochrome P450. C-12 hydroxylate; 3.3 modification reduction
  PMID 11572948: Genome sequence of an industrial microorganism Streptomyces avermitilis: deducing the ability of producing secondary metabolites. (Proc Natl Acad Sci U S A. , 2001) PMID 25849761: Functional characterization of CYP107W1 from Streptomyces avermitilis and biosynthesis of macrolide oligomycin A. (Arch Biochem Biophys. , 2015) PMID 26883908: Structural Analysis of the Streptomyces avermitilis CYP107W1-Oligomycin A Complex and Role of the Tryptophan 178 Residue. (Mol Cells. , 2016) Curator's comment: [PMID: 11572948](2001) S. avermitilisのゲノムの99%をカバーしたシークエンス解析の報告。 そこで見つかった二次代謝に関するclusterについて述べている。 このORFについての記載は特にされていない。 PKS genesの間にある。 --- [PMID: 25849761](2015) 本文未確認 CYP107W1の生化学的機能調査と構造解析。 CYP107W1はoligomycin CのC12を位置選択的にhydroxylateしてoligomycin Aを産生する。 この論文はQ93HJ0に登録されており、CYP107W1はolmBに相当する模様。 Related Reference ACC Q59523 PmId PMID 7808395: Characterization and expression of a P-450-like mycinamicin biosynthesis gene using a novel Micromonospora-Escherichia coli shuttle cosmid vector. (Mol Gen Genet. , 1994) Curator's comment: BLAST id43% Micromonospora griseorubida_mycG P-450-like protein abstract 塩基配列と変異の解析から、single P-450-like proteinがhydroxylation and epoxidation 両方の反応を触媒すると示唆される。 ACC Q54302 NITE Rapam_00170 PmId PMID 11372782: Deletion of rapQONML from the rapamycin gene cluster of Streptomyces hygroscopicus gives production of the 16-O-desmethyl-27-desmethoxy analog. (J Antibiot (Tokyo). , 2001) PMID 16990929: Rapamycin biosynthesis: Elucidation of gene produc
- olmA5 (Oligo_00140, AB070940 88978-83255, -): polyketide synthase. 1.1 PKS
  modules and substrates: 11 methylmalonyl-CoA
  domain order (lower case is inactive): KS - AT - dh - KR - ACP
  PMID 11572948: Genome sequence of an industrial microorganism Streptomyces avermitilis: deducing the ability of producing secondary metabolites. (Proc Natl Acad Sci U S A. , 2001) Curator's comment: S. avermitilisのゲノムの99%をカバーしたシークエンス解析の報告。 そこで見つかった二次代謝に関するclusterについて述べている。
- olmA4 (Oligo_00150, AB070940 101039-89127, -): polyketide synthase. 1.1 PKS
  modules and substrates: 9 malonyl-CoA; 10 methylmalonyl-CoA; not conserved YASHS(S->T)
  domain order (lower case is inactive): KS - AT - DH - KR - ACP - KS - AT - DH - ER - KR - ACP
  PMID 11572948: Genome sequence of an industrial microorganism Streptomyces avermitilis: deducing the ability of producing secondary metabolites. (Proc Natl Acad Sci U S A. , 2001) PMID 8384619: Transposon mutagenesis by Tn4560 and applications with avermectin-producing Streptomyces avermitilis. (J Bacteriol. , 1993) Curator's comment: S. avermitilisのゲノムの99%をカバーしたシークエンス解析の報告。 そこで見つかった二次代謝に関するclusterについて述べている。 olmA4領域を破壊するとoligomycin非産生([PMID: 8384619]の引用)。
- Oligo_00160 (AB070940 101284-101787, +): hypothetical protein. 5.4 hypothetical protein
  PMID 11572948: Genome sequence of an industrial microorganism Streptomyces avermitilis: deducing the ability of producing secondary metabolites. (Proc Natl Acad Sci U S A. , 2001) Curator's comment: S. avermitilisのゲノムの99%をカバーしたシークエンス解析の報告。 そこで見つかった二次代謝に関するclusterについて述べている。 このORFについての記載は特にされていない。 figにそれらしきORFはあるがコメントなし。
- ccrA (Oligo_00170, AB070940 101928-103280, +): putative crotonyl-CoA reductase. ethylmalonyl-CoA; 2.1 modification addition of extender units; EC 1.3.1.-
  PMID 11572948: Genome sequence of an industrial microorganism Streptomyces avermitilis: deducing the ability of producing secondary metabolites. (Proc Natl Acad Sci U S A. , 2001) Curator's comment: S. avermitilisのゲノムの99%をカバーしたシークエンス解析の報告。 そこで見つかった二次代謝に関するclusterについて述べている。 このORFについての記載は特にされていない。 figにそれらしきORFはあるがコメントなし。 Related Reference ACC Q53865 PmId PMID 8521864: Purification of crotonyl-CoA reductase from Streptomyces collinus and cloning, sequencing and expression of the corresponding gene in Escherichia coli. (Eur J Biochem. , 1995) Curator's comment: 44th, 55%, 1e-125 Streptomyces collinus_ccr Crotonyl CoA reductase 分子量からおそらくhomodimerで機能していると考えられる。 E.coliでcloning、発現、精製し、活性をみている。crotonyl-CoAとenoyl-CoA(C4)には高い基質特異性を見せるが、enoyl-CoA thioester, acryloyl-CoAのような短鎖(C3)には測定可能な活性はみられなかった。 ACC B8XVS5 PmId PMID 17548827: Synthesis of C5-dicarboxylic acids from C2-units involving crotonyl-CoA carboxylase/reductase: the ethylmalonyl-CoA pathway. (Proc Natl Acad Sci U S A. , 2007) PMID 19458256: Carboxylation mechanism and stereochemistry of crotonyl-CoA carboxylase/reductase, a carboxylating enoyl-thioester reductase. (Proc Natl Acad Sci U S A. , 2009) Curator's comment: 94th, 40%, 1e-72 Rhodobacter sphaeroides_ccr Crotonyl-CoA carboxylase/reductase この酵素だけでcrotonyl-CoAのreductionとreductive carboxylationが触媒されることを確かめている。 crotonyl-CoA+NADPH+CO2 → ethylmalonyl-CoA-+NADP+
- hbdA (Oligo_00180, AB070940 103501-104319, +): putative 3-hydroxyacyl-CoA dehydrogenase putative beta-keto-reductase. ethylmalonyl-CoA; 2.1 modification addition of extender units

PKS Type: TypeI modular
Starter Unit: malonyl-CoA
Chain Length: 17
Sugar Unit: none
Classification: Other Macrocyclic Lactone
Activity: Antifungal, Toxic, Antitumor
Composition: A: C45H74O11, Oligomycin

References
Transposon mutagenesis by Tn4560 and applications with avermectin-producing Streptomyces avermitilis. Ikeda H, Takada Y, Pang CH, Tanaka H, Omura S. J Bacteriol. 175 (1993) 2077-82, PMID 8384619
Genome sequence of an industrial microorganism Streptomyces avermitilis: deducing the ability of producing secondary metabolites. Omura S, Ikeda H, Ishikawa J, Hanamoto A, Takahashi C, Shinose M, Takahashi Y, Horikawa H, Nakazawa H, Osonoe T, Kikuchi H, Shiba T, Sakaki Y, Hattori M. Proc Natl Acad Sci U S A. 98 (2001) 12215-20, PMID 11572948
Functional characterization of CYP107W1 from Streptomyces avermitilis and biosynthesis of macrolide oligomycin A. Han S, Pham TV, Kim JH, Lim YR, Park HG, Cha GS, Yun CH, Chun YJ, Kang LW, Kim D. Arch Biochem Biophys. 575 (2015) 1-7, PMID 25849761
Structural Analysis of the Streptomyces avermitilis CYP107W1-Oligomycin A Complex and Role of the Tryptophan 178 Residue. Han S, Pham TV, Kim JH, Lim YR, Park HG, Cha GS, Yun CH, Chun YJ, Kang LW, Kim D. Mol Cells. 39 (2016) 211-6, PMID 26883908